MNXR196989: biphenyl-2,3-diol 1,2-dioxygenase

Reaction: (2Z,4E)-2-hydroxy-6-oxo-(4-bromophenoxy)-hexa-2,4-dienoate (MNXM1368554) + H(+) (MNXM1) = 4-bromo-2,3-dihydroxydiphenyl ether (MNXM164288) + O2 (MNXM735438)
Mass and charge balanced.
Compounds:
- (2Z,4E)-2-hydroxy-6-oxo-(4-bromophenoxy)-hexa-2,4-dienoate (MNXM1368554; metacycM:CPD-18750), C12H8BrO5, charge -1, SMILES O=C(/C=C/C=C(\O)C(=O)[O-])OC1=CC=C(Br)C=C1
- H(+) (MNXM1; mnx:PROTON), H, charge 1, SMILES [H+]
- 4-bromo-2,3-dihydroxydiphenyl ether (MNXM164288; metacycM:CPD-18746), C12H9BrO3, charge 0, SMILES OC1=C(O)C(OC2=CC=CC=C2)=CC(Br)=C1
- O2 (MNXM735438; chebi:15379), O2, charge 0, SMILES O=O
EC numbers: 1.13.11.39 (biphenyl-2,3-diol 1,2-dioxygenase)

The same reaction in each source database:
- MetaCyc RXN-17344: 4-bromo-2,3-dihydroxydiphenyl ether + dioxygen = (2Z,4E)-2-hydroxy-6-oxo-(4-bromophenoxy)-hexa-2,4-dienoate + H+
